Heatr6: innate immunity interactions
Curated in InnateDB. Organism: Mus musculus.

- Rela (p65) physically associates with the Heatr6 enhancer (physical association; Heatr6 DNA). chromatin immunoprecipitation assay, macrophage, bone marrow, PMID 23932714